Itsn2 (MGI:MGI:1338049)
GO-CAM causal activity model. Organism: Mus musculus.

Annotated activities:
- Itsn2 has protein binding; input Ankrd54 [PMID 19064729]